USF2: pathway-derived functional interactions
Reactome functional interaction network. Organism: Homo sapiens.

USF2 acts on [expression control] ABCA1, ABL1, ACACA, ADIRF, ADNP2, APC, APEX1, APOA2, APOC3, APOE, APP, ASCL1, ATP5F1A, AVP, B2M, B4GALT5, BCLAF1, BRCA1, BRCA2, CALCA, CBS, CCNB1, CCND2, CCNK, CCNT1, CDK7, CEACAM1, CEACAM5, CEACAM6, CEBPA, CEL, CGA, CHGA, CITED1, CREBRF, CTCFL, CTSB, CTSD, CXCR4, CYP19A1, CYP1A2, DFFB, DMRT2, DUSP1, DVL2, EHF, ETV4, FBF1, FBP1, FCER1A, FGA, FMR1, FSHR, G6PC2, GFI1, GH2, GHRL, GLI1, GRHL3, GSC, GTF2H1, GTF2H2, H1-4, HLA-DRB1, HMOX1, HOXA7, HOXB6, HOXB7, HOXC13, IGF2R, IL3, IL4I1, ILF3, INS, IRF2, KAT5, KDM4C, LAMA4, LILRB1, LIPC, MAPK1, MYH9, MYOC, NPNT, NR5A1, PICALM, PIGR, PKLR, PMF1, POU2F2, PRKCB, PSG1, PTPN6, RUNX3, SERPINE2, SIRT1, SLC12A6, SLC19A1, SLC1A3, SPDEF, SPI1, SPIB, STAT5A, SUB1, TAF6L, TBX5, TCN2, TERT, TESC, TFF2, TGFB1, TGFB2, THBS1, THRB, TOP3A, TRIM37, TYMS, WBP2, WWP2, XRCC6, YBX1, ZBTB40, ZNF175, ZNF280A, ZNF280B, ZNF280D, ZNF292, ZNF358, ZNF460, ZNF507, ZNF587, ZNF595, ZNF718, ZNF805.
USF2 is acted on by [expression control] CTCF.
USF2 is functionally linked, without direction, to [same complex, shared input] EP300, ESR1, FOSL1, MED1, NCOA3, SP1, USF1.